SNHG22 (Homo sapiens): relations recorded in Comparative Toxicogenomics Database

SNHG22 is affected by avobenzone [PMID 31016361]; triclosan [PMID 30510588].